Heme Biosynthesis in Homo sapiens
Subsystem of RECON1, a genome-scale metabolic model of Homo sapiens. It holds 10 reactions and 8 genes.

1. 5 Aminolevulinate mitochondrial transport (5AOPtm)
   5-Amino-4-oxopentanoate [cytosol] <-> 5-Amino-4-oxopentanoate [mitochondria]

2. Fe(III) reduction (ascorbate) (FE3R2e)
   L-Ascorbate + 2 Iron (Fe3+) -> Dehydroascorbate + 2 Fe2+ + 2 H+  (extracellular space)
   Genes: CYBRD1

3. Porphobilinogen synthase (PPBNGS), EC 4.2.1.24
   2 5-Amino-4-oxopentanoate -> 2 H2O + H+ + Porphobilinogen  (cytosol)
   Genes: ALAD or ALAD

4. Hydroxymethylbilane synthase (HMBS), EC 2.5.1.61, 4.3.1.8
   H2O + 4 Porphobilinogen -> Hydroxymethylbilane + 4 Ammonium  (cytosol)
   Genes: HMBS

5. Uroporphyrinogen-III synthase (UPP3S), EC 4.2.1.75
   Hydroxymethylbilane -> H2O + Uroporphyrinogen III  (cytosol)
   Genes: UROS

6. Uroporphyrinogen decarboxylase (uroporphyrinogen III) (UPPDC1), EC 4.1.1.37
   4 H+ + Uroporphyrinogen III -> 4 CO2 + Coproporphyrinogen III  (cytosol)
   Genes: UROD

7. Coproporphyrinogen oxidase (O2 required) (CPPPGO), EC 1.3.3.3
   Coproporphyrinogen III + 2 H+ + O2 -> 2 CO2 + 2 H2O + Protoporphyrinogen IX  (cytosol)
   Genes: CPOX

8. Protoporphyrinogen IX mitochondrial transport (PPPG9tm)
   Protoporphyrinogen IX [cytosol] <-> Protoporphyrinogen IX [mitochondria]

9. Protoporphyrinogen oxidase  mitochondrial (PPPGOm), EC 1.3.3.4
   3 O2 + 2 Protoporphyrinogen IX -> 6 H2O + 2 Protoporphyrin  (mitochondria)
   Genes: PPOX

10. Ferrochelatase  mitochondrial (FCLTm), EC 4.99.1.1
   Fe2+ + Protoporphyrin -> 2 H+ + Protoheme  (mitochondria)
   Genes: FECH or FECH